16beta,17beta-estriol (cpd41555) in ModelSEED biochemistry

formula C18H24O3, charge 0; SMILES C[C@]12CC[C@@H]3c4ccc(O)cc4CC[C@H]3[C@@H]1C[C@H](O)[C@@H]2O; InChIKey PROQIPRRNZUXQM-ZMSHIADSSA-N

Synonyms: (16beta,17beta)-estra-1(10),2,4-triene-3,16,17-triol; 16-Epiestriol; Actriol; Epioestriolum; Estra-1,3,5(10)-triene-3,16beta,17beta-triol; epiestriol; epiestriolum; estra-1(10),2,4-triene-3,16beta,17beta-triol

ChEBI 87620

Formed in:
- O2 + Estradiol + reduced [NADPH--hemoprotein reductase] <=> H2O + H+ + 16beta,17beta-estriol + oxidized [NADPH--hemoprotein reductase] (rxn52448)
Consumed in:
- UDPglucuronate + 16beta,17beta-estriol <=> UDP + H+ + 16beta,17beta-estriol 3-O-(beta-D-glucuronate) (rxn53376)
- UDPglucuronate + 16beta,17beta-estriol <=> UDP + H+ + 16beta,17beta-estriol 16-O-(beta-D-glucuronate) (rxn53377)